Ezrin-induced pancreatic cancer cell proliferation, invasion, and EMT progression
Ezrin promotes pancreatic cancer cell proliferation and invasion through activating the Akt/mTOR pathway and inducing YAP translocation. Chunji Quan, et al. Cancer Manag Res. 2019;11:6553-6566. PMC6634270, SF2

Scheme of proposed molecular mechanism of Ezrin-induced pancreatic cancer cell proliferation, invasion, and EMT progression.Abbreviation: EMT, epithelial–mesenchymal transition.

Text mining of the figure suggests these Homo sapiens genes: PIK3CD, PIK3CG, AKT3, PIK3CB, PIK3R3, YY1AP1, PIK3R4, AKT1, AKT2, PIK3R5, PIK3R6, PIK3CA
